Metabolic model of the two most abundant Dechloromonas species
“Candidatus Dechloromonas phosphoritropha” and “Ca. D. phosphorivorans”, novel polyphosphate accumulating organisms abundant in wastewater treatment systems. Francesca Petriglieri, et al. ISME J. 2021 Dec;15(12):3605-3614. PMC8630035, F6

Colors indicate the species or combination of species (Venn diagram) that encode the potential for the enzyme or cycle. TCA = tricarboxylic acid cycle, EMP = Embden-Meyerhof-Parnas pathway (glycolysis), PHA = polyhydroxyalkanoate pathway, I = complex I NADH dehydrogenase, II = complex II succinate dehydrogenate, III = complex III cytochrome bc1, IV = cytochrome c oxidase, IV cbb3 = complex IV cytochrome cbb3 oxidase, Pit = inorganic phosphate transporter family, PstSCAB = inorganic phosphate ABC transporter, PhoRB = two component system for phosphate regulation, PhoU = phosphate transport system accessory protein, Poly-P = polyphosphate, Ppk = polyphosphate kinase, T4SS = type IV secretion system, NapAB = periplasmatic nitrate reductase, NarGHI = membrane-bound nitrate reductase, NirS = nitrite reductase, NorBC = nitric oxide reductase, AckA = acetate kinase, Pta = phosphotransacetylase.
